POLR3A: innate immunity interactions
Curated in InnateDB. Organism: Homo sapiens.

Complex of 13 interactors (physical association). tandem affinity purification, kidney cell line, PMID 19631370